Dikicioglu2018 - Genome-scale metabolic model of Saccharomyces cerevisiae including comprehensive iron metabolism network (BioModels MODEL1709260000): Tryptophan metabolism
Organism: Saccharomyces cerevisiae S288C
12 reactions and 16 genes.
The model assigns no subsystems; reactions are grouped by the KEGG pathway of their KEGG reaction, so a group may be only a fragment of its pathway.

1. aldehyde dehydrogenase (indole-3-acetaldehyde, NAD) (r_0176)
   H2O + indol-3-ylacetaldehyde + NAD => 2 H+ + indole-3-acetate + NADH  (mitochondrion)
   Genes: ALD4 [YOR374W]

2. aldehyde dehydrogenase (tryptophol, NAD) (r_0187)
   H+ + indol-3-ylacetaldehyde + NADH => NAD + tryptophol  (mitochondrion)
   Genes: ADH4 [YGL256W] or ADH3 [YMR083W]
   Evidence: PMID 12499363

3. tryptophan transaminase (r_1056)
   2-oxoglutarate + L-tryptophan => indole-3-pyruvate + L-glutamate  (cytoplasm)
   Genes: ARO8 [YGL202W]
   Evidence: PMID 9491082, 9491083

4. indole-3-pyruvate decarboxylase (r_0567)
   H+ + indole-3-pyruvate => CO2 + indol-3-ylacetaldehyde  (cytoplasm)
   Genes: PDC6 [YGR087C] or PDC1 [YLR044C] or PDC5 [YLR134W]
   Evidence: PMID 12902239

5. aldehyde dehydrogenase (tryptophol, NAD) (r_0186)
   H+ + indol-3-ylacetaldehyde + NADH => NAD + tryptophol  (cytoplasm)
   Genes: ADH5 [YBR145W] or SFA1 [YDL168W] or ADH1 [YOL086C]
   Evidence: PMID 12702265

6. tryptophan transaminase (r_2118)
   keto-phenylpyruvate + L-tryptophan => indole-3-pyruvate + L-phenylalanine  (cytoplasm)
   Genes: ARO9 [YHR137W]
   Evidence: PMID 9491082, 9491083

7. 3-hydroxy-L-kynurenine hydrolase (r_0045)
   3-hydroxy-L-kynurenine + H2O => 3-hydroxyanthranilate + L-alanine  (cytoplasm)
   Genes: BNA5 [YLR231C]

8. kynurenine aminotransferase (r_2112)
   L-kynurenine + pyruvate <=> L-alanine + kynurenic acid  (cytoplasm)
   Genes: BNA3 [YJL060W]
   Evidence: PMID 18205391

9. kynureninase (r_0670)
   H2O + L-kynurenine => anthranilate + H+ + L-alanine  (cytoplasm)
   Genes: BNA5 [YLR231C]
   Evidence: PMID 12062417

10. kynurenine 3-monooxygenase (r_0671)
   H+ + L-kynurenine + NADPH + oxygen => 3-hydroxy-L-kynurenine + H2O + NADP(+)  (cytoplasm)
   Genes: BNA4 [YBL098W]
   Evidence: PMID 12062417

11. L-tryptophan:oxygen 2,3-oxidoreductase (decyclizing) (r_0694)
   L-tryptophan + oxygen + 1e-14 heme a => N-formyl-L-kynurenine + 1e-14 heme a  (cytoplasm)
   Genes: BNA2 [YJR078W]
   Evidence: PMID 12062417

12. N-formyl-L-kynurenine amidohydrolase (r_0762)
   H2O + N-formyl-L-kynurenine => formate + H+ + L-kynurenine  (cytoplasm)
   Genes: BNA7 [YDR428C]
   Evidence: PMID 18205391

Genes: BNA5, ALD4, ADH5, SFA1, ADH1, ADH4, ADH3, PDC6, PDC1, PDC5, BNA4, BNA2, BNA7, ARO8, BNA3, ARO9